Organism: Paraburkholderia phymatum (strain DSM 17167 / CIP 108236 / LMG 21445 / STM815) (Burkholderia phymatum)

Member: 8-amino-7-oxononanoate synthase, gene bioF (Bphy_0172), UniProt B2JKH6, EC 2.3.1.47
  6-carboxyhexanoyl-[ACP] + L-alanine + H(+) = (8S)-8-amino-7-oxononanoate + holo-[ACP] + CO2 [RHEA:42288]
  Cofactors: pyridoxal 5'-phosphate
  Evidence for the pathway: by sequence model

Sub-pathway: biotin from 7,8-diaminononanoate
Step 1 of 2: ATP-dependent dethiobiotin synthetase BioD, gene bioD (Bphy_0171), UniProt B2JKH5, EC 6.3.3.3
  (7R,8S)-7,8-diammoniononanoate + CO2 + ATP = (4R,5S)-dethiobiotin + ADP + phosphate + 3 H(+) [RHEA:15805]
  Cofactors: Mg(2+)
  Location: Cytoplasm
  Evidence for the pathway: by sequence model
Step 2 of 2: Biotin synthase, gene bioB (Bphy_0170), UniProt B2JKH4, EC 2.8.1.6
  (4R,5S)-dethiobiotin + (sulfur carrier)-SH + 2 reduced [2Fe-2S]-[ferredoxin] + 2 S-adenosyl-L-methionine = (sulfur carrier)-H + biotin + 2 5'-deoxyadenosine + 2 L-methionine + 2 oxidized [2Fe-2S]-[ferredoxin] [RHEA:22060]
  Cofactors: [4Fe-4S] cluster, [2Fe-2S] cluster
  Function: Catalyzes the conversion of dethiobiotin (DTB) to biotin by the insertion of a sulfur atom into dethiobiotin via a radical-based mechanism.
  Evidence for the pathway: by sequence model

Pathway: biotin biosynthesis (cofactor biosynthesis) in Paraburkholderia phymatum (strain DSM 17167 / CIP 108236 / LMG 21445 / STM815) (Burkholderia phymatum).
